Syap1 (MGI:MGI:1914293)
GO-CAM causal activity model. Organism: Mus musculus.

Other statements:
- Syap1 (located in nucleus) [direct assay: PMID 11555636]